cariprazine
Homo sapiens, Comparative Toxicogenomics Database, MeSH C533287

Effects on cell and tissue processes:
- cariprazine results in decreased cholesterol biosynthetic process, in Fibroblasts, Cells, Cultured (PMID 29698737)
- cariprazine results in decreased cholesterol biosynthetic process, in A549 Cells (PMID 29698737)
- [cariprazine results in decreased cholesterol biosynthetic process] which results in decreased abundance of Desmosterol, in A549 Cells (PMID 29698737)
- [cariprazine results in decreased cholesterol biosynthetic process] which results in increased abundance of 7-dehydrocholesterol, in Fibroblasts, Cells, Cultured (PMID 29698737)
- [cariprazine results in decreased cholesterol biosynthetic process] which results in increased abundance of 7-dehydrocholesterol, in A549 Cells (PMID 29698737)
